Details of the ferroptosis pathway in SALI pathology
Regulated programmed cell death in acute lung injury: from pathogenesis to therapy. Shi-wen Liu, et al. Front Immunol. 2025;16(NA). PMC12325065, F3

Details of the ferroptosis pathway in SALI pathology. (A) Macrophages engulf red blood cells and digest them into hemoglobin, which is further degraded into heme. Heme catabolizes to Fe (II) and Fe (III), which are released from macrophages or promote ROS production, resulting in ferroptosis. (B) Ferroptosis is caused by the inhibition of system Xc, leading to the termination of GSH biosynthesis and the inactivation of GPX4, followed by cell death through excess lipid ROS production. PUFAs-00H and Fe (II) promote ferroptosis of tumor cells mediated by the Fenton reaction. This diagram was created on https://app.biorendercom

Possible Homo sapiens genes, matched automatically to the figure's text: GLS, GSS, STEAP3, GPX4
